MNXR195312: SARS coronavirus main proteinase

Reaction: MGFRK (MNXM1137598) + SAVLQ (MNXM1137599) = SAVLQMGFRK (MNXM1137600) + H2O (WATER)
Not balanced or not checked.
Compounds:
- MGFRK (MNXM1137598; sabiorkM:32519)
- SAVLQ (MNXM1137599; sabiorkM:32520)
- SAVLQMGFRK (MNXM1137600; sabiorkM:32521)
- H2O (WATER; mnx:WATER), H2O, charge 0, SMILES [H]O[H]
EC numbers: 3.4.22.69 (SARS coronavirus main proteinase)

The same reaction in each source database:
- SABIO-RK 15955: H2O + SAVLQMGFRK = MGFRK + SAVLQ
